A KEGG ortholog group

[Pathways]
ABC transporters (map02010)

[Functional classification]
KEGG Orthology (KO) > Brite Hierarchies > Protein families: signaling and cellular processes > Transporters
Transporters > ABC transporters, prokaryotic type > Mineral and organic ion transporters > Bicarbonate transporter

This ortholog is bicarbonate transport system ATP-binding protein.
KEGG ortholog K11952
Symbol: cmpC
EC: 7.3.2.-

[Genes in model organisms]
Synechocystis sp. PCC 6803: nrtC

[Cross-references]
COG: COG0715 COG1116
TC: 3.A.1.16.3

[References]
Maeda S et al. Bicarbonate binding activity of the CmpA protein of the cyanobacterium Synechococcus sp. strain PCC 7942 involved in active transport of bicarbonate. J Biol Chem 275:20551-5 (2000) doi:10.1074/jbc.M003034200
Omata T et al. Identification of an ATP-binding cassette transporter involved in bicarbonate uptake in the cyanobacterium Synechococcus sp. strain PCC 7942. Proc Natl Acad Sci U S A 96:13571-6 (1999) doi:10.1073/pnas.96.23.13571
